monocyclic monoterpene ketone monooxygenase
Rhea reaction RHEA:55008

Enzyme classification: EC 1.14.13.105, monocyclic monoterpene ketone monooxygenase
Equation: (1R,4S)-1-hydroxylimonen-2-one + NADPH + O2 = (3S)-3-isopropenyl-6-oxoheptanoate + NADP(+) + H2O
Left side:
- (1R,4S)-1-hydroxylimonen-2-one: CHEBI:50245; formula C10H16O2, charge 0; SMILES C=C(C)[C@H]1CC[C@@](C)(O)C(=O)C1
- NADPH [NADPH(4−)]: CHEBI:57783; formula C21H26N7O17P3, charge -4; SMILES NC(=O)C1=CN([C@@H]2O[C@H](COP(=O)([O-])OP(=O)([O-])OC[C@H]3O[C@@H](n4cnc5c(N)ncnc54)[C@H](OP(=O)([O-])[O-])[C@@H]3O)[C@@H](O)[C@H]2O)C=CC1
- O2 [dioxygen]: CHEBI:15379; formula O2, charge 0; SMILES O=O
Right side:
- (3S)-3-isopropenyl-6-oxoheptanoate: CHEBI:211; formula C10H15O3, charge -1; SMILES C=C(C)[C@@H](CCC(C)=O)CC(=O)[O-]
- NADP(+) [NADP(3−)]: CHEBI:58349; formula C21H25N7O17P3, charge -3; SMILES NC(=O)c1ccc[n+]([C@@H]2O[C@H](COP(=O)([O-])OP(=O)([O-])OC[C@H]3O[C@@H](n4cnc5c(N)ncnc54)[C@H](OP(=O)([O-])[O-])[C@@H]3O)[C@@H](O)[C@H]2O)c1
- H2O [water]: CHEBI:15377; formula H2O, charge 0; SMILES O
Reaction SMILES (left to right): C=C(C)[C@H]1CC[C@@](C)(O)C(=O)C1.NC(=O)C1=CN([C@@H]2O[C@H](COP(=O)([O-])OP(=O)([O-])OC[C@H]3O[C@@H](N4C=NC5=C4N=CN=C5N)[C@H](OP(=O)([O-])[O-])[C@@H]3O)[C@@H](O)[C@H]2O)C=CC1.O=O>>C=C(C)[C@@H](CCC(C)=O)CC(=O)[O-].NC(=O)C1=CC=C[N+]([C@@H]2O[C@H](COP(=O)([O-])OP(=O)([O-])OC[C@H]3O[C@@H](N4C=NC5=C4N=CN=C5N)[C@H](OP(=O)([O-])[O-])[C@@H]3O)[C@@H](O)[C@H]2O)=C1.[H]O[H]
Status: approved, chemically balanced.
Cross-references: MetaCyc RXN-15255
Comment: Multi-step reaction: RHEA:53412 and RHEA:54876
Specific form of: 1-hydroxylimonen-2-one + NADPH + O2 = 3-isopropenyl-6-oxoheptanoate + NADP(+) + H2O (RHEA:55004)

Literature: PMID:10769172
